Reaction: 2 Na(+) [side 1] + glycolithocholate [side 1] = 2 Na(+) [side 2] + glycolithocholate [side 2]
Mass and charge balanced. Transport between compartments.

The same reaction in each source database:
- BiGG: 2 Sodium [cytosol] + Glycolithocholate [cytosol] = 2 Sodium [extracellular] + Glycolithocholate [extracellular]
- VMH: 2 Sodium [extracellular] + glycolithocholate [extracellular] => 2 Sodium [cytosol] + glycolithocholate [cytosol]

Names: Glycoside-Pentoside-Hexuronide (GPH):Cation Symporter
EC numbers: 2.A.28.1.1
Source identifiers: BiGG r1500, VMH r1500
MetaNetX MNXR105482
